MNXR114626: Fe-coproporphyrin-III ferro-lyase (coproporphyrin-III-forming)

Reaction: Fe(2+) (MNXM1370983) + coproporphyrin III (MNXM164684) = 2 H(+) (MNXM1) + Fe-coproporphyrin III (MNXM53152)
Mass and charge balanced.
EC numbers: 4.99.1.9 (coproporphyrin ferrochelatase)

The same reaction in each source database:
- KEGG R11329 (Fe-coproporphyrin-III ferro-lyase (coproporphyrin-III-forming)): Fe-coproporphyrin III + 2 H+ <=> Coproporphyrin III + Fe2+
- MetaCyc RXN-17518: Fe-coproporphyrin III + 2 H+ <= coproporphyrin III + Fe2+
- Rhea 49572: Fe-coproporphyrin III + 2 H(+) = coproporphyrin III + Fe(2+)
- ModelSEED rxn46036: Coproporphyrin III + Fe+2 = 2 H+ + Fe-coproporphyrin III
